Aklanonic acid (cpd09173) in ModelSEED biochemistry

formula C21H15O8, charge -1, mass 394.0; SMILES CCC(=O)CC(=O)c1c(CC(=O)[O-])cc2c(c1O)C(=O)c1c(O)cccc1C2=O; InChIKey OSKHFTHBEFJNCM-UHFFFAOYSA-M

Synonyms: Aklanonate; [4,5-Dihydroxy-9,10-dioxo-3-(3-oxopentanoyl)-9,10-dihydroanthracen-2-yl]acetic acid; [4-hydroxy-5-oxido-9,10-dioxo-3-(3-oxopentanoyl)-9,10-dihydroanthracen-2-yl]acetate; aklanonate

KEGG C12421; MetaCyc CPD-15738; ChEBI 77987

Formed in:
- 12-Deoxyaklanonic acid => Aklanonic acid (rxn04511)
- O2 + H+ + 12-Deoxyaklanonic acid => H2O + Aklanonic acid (rxn39748)
Consumed in:
- S-Adenosyl-L-methionine + Aklanonic acid <=> S-Adenosyl-homocysteine + Aklanonic acid methyl ester (rxn04512, EC 2.1.1.-, 2.1.1.288)